Tilsotolimod Drug Metabolism (SMP0130159)

Organism: Homo sapiens
Category: Metabolic

Compounds and other labels in the diagram:
Amino acids; Protein